Organism: Sulfitobacter sp. EE-36
Source: RegPrecise 3
Regulator type: RNA regulatory element
Size: 1 genes in 1 operons
Method: comparative genomics reconstruction; positions are relative to the first gene's start codon

Regulated operons:
Operon COG4125
  Element: AGTGTGAGGACGACC... at -67 (score 33.7)
  COG4125 (EE36_10819): Predicted membrane protein

Regulon: mini-ykkC regulon
Biological process: Multidrug resistance
Regulator family: RF01068
Regulog: mini-ykkC - Rhodobacterales
